apadenoson
Type: synthetic organic

Targets:
1. A1 receptor [ADORA1] (agonist, selective; pKi 7.1; human; PMID 16518376)
2. A2A receptor [ADORA2A] (agonist, selective; pKi 9.3; human; PMID 11406470)
3. A3 receptor [ADORA3] (agonist, selective; pKi 7.3; human; PMID 16518376)